L-homoserine = D-homoserine
Rhea reaction RHEA:59404

Left side:
- L-homoserine [L-homoserine zwitterion]: CHEBI:57476; formula C4H9NO3, charge 0; SMILES [NH3+][C@@H](CCO)C(=O)[O-]
Right side:
- D-homoserine [D-homoserine zwitterion]: CHEBI:143081; formula C4H9NO3, charge 0; SMILES [NH3+][C@H](CCO)C(=O)[O-]
Reaction SMILES (left to right): [NH3+][C@@H](CCO)C(=O)[O-]>>[NH3+][C@H](CCO)C(=O)[O-]
Status: approved, chemically balanced.
Gene Ontology function: GO:0047661 amino-acid racemase activity
Cross-references: MetaCyc RXN0-7285
Specific form of: an L-alpha-amino acid = a D-alpha-amino acid (RHEA:18317)

Enzymes curated in Swiss-Prot (3 proteins, 3 organisms):
- Bacillus subtilis (strain 168): racX, Broad specificity amino-acid racemase RacX (P32960; experimental; PMID:28894939)
- Escherichia coli (strain K12): ygeA, Broad specificity amino-acid racemase YgeA (P03813; experimental; PMID:28894939)
- Vibrio cholerae serotype O1 (strain ATCC 39315 / El Tor Inaba N16961): bsrV, Broad specificity amino-acid racemase (Q9KSE5; experimental; PMID:24419381)

Literature: PMID:24419381
